Automatic matches of the figure's words to Homo sapiens gene names (unchecked): TP53, TP63, TP73, XPO1, MDM2, ZNF331, RITA1, ADCY1, ADCY2, ADCY3, ADCY4, ADCY5, ADCY6, ADCY7, ADCY8, ADCY9, ADCY10, ARHGAP24, MMUT, C1QA, C1QB, C1QC, C1R, C1S, PRIMA1, PSMA1, PSMA2, PSMA3, PSMA4, PSMA5, PSMA6, PSMA7, PSMA8, PSMB1, PSMB10, PSMB2, PSMB3, PSMB4, PSMB5, PSMB6, PSMB7, PSMB8, PSMB9, PSMC1, PSMC2, PSMC3, PSMC4, PSMC5, PSMC6, PSMD1, PSMD10, PSMD11, PSMD12, PSMD13, PSMD14, PSMD2, PSMD3, PSMD4, PSMD5, PSMD6, PSMD7, PSMD8, PSMD9, PSME1, PSME2, PSME3, PSMF1, SEM1, USP5

Caption: p53 is degraded under homeostatic conditions by its negative regulator MDM2, which is an E3 ubiquitin ligase. MDM2 monoubiquitinates p53 and consequently induces the proteasomal degradation of p53. Several small molecules that disrupt the interaction between p53 and MDM2 are being investigated including HLI98, the nutlins, RITA and others. The activity of wild-type p53 may also be restored by inhibiting Crm1-mediated nuclear export or by inhibiting Sirt-1 and Sirt-2, which deacetylate p53 to decreases its activity. The tenovins are a class of small molecules that inhibit Sirt. Mutant p53 can be therapeutically targeted using small molecules such as CP-31398 or PRIMA-1 or the peptide C1(C369–383) to a cause a conformational shift in the mutant p53 to restore WT conformation and therefore activity. Adenovirus-based therapies such as Advexin and Gendicine can also be used to deliver wild-type p53. NSC176327 and RETRA restore WT p53 function by increasing p73 levels.
Paper: Therapeutic targeting of the p53 pathway in cancer stem cells. Varun V. Prabhu, et al. Expert Opin Ther Targets. ;16(12):1161-1174. PMC3650610, F1
Pathway figure: Therapeutic targeting of the p53 pathway in cancer stem cells
